MNXR204973: reaction in the MetaNetX namespace

Reaction: H(+) (MNXM1) [side 1] + ADP (MNXM40333) [side 1] + Gly-Tyr (MNXM740894) [side 1] + phosphate (MNXM9) [side 1] = ATP (MNXM3) [side 1] + Gly-Tyr (MNXM740894) [side 2] + H2O (WATER) [side 1]
Mass and charge balanced. Transport between compartments.
Compounds:
- H(+) (MNXM1; mnx:PROTON), H, charge 1, SMILES [H+]
- ADP (MNXM40333; chebi:456216), C10H12N5O10P2, charge -3, SMILES NC1=NC=NC2=C1N=CN2[C@@H]1O[C@H](COP(=O)([O-])OP(=O)([O-])[O-])[C@@H](O)[C@H]1O
- Gly-Tyr (MNXM740894; chebi:73517), C11H14N2O4, charge 0, SMILES NCC(=O)N[C@@H](CC1=CC=C(O)C=C1)C(=O)O
- phosphate (MNXM9; chebi:43474), HO4P, charge -2, SMILES [H]OP(=O)([O-])[O-]
- ATP (MNXM3; chebi:30616), C10H12N5O13P3, charge -4, SMILES NC1=NC=NC2=C1N=CN2[C@@H]1O[C@H](COP(=O)([O-])OP(=O)([O-])OP(=O)([O-])[O-])[C@@H](O)[C@H]1O
- H2O (WATER; mnx:WATER), H2O, charge 0, SMILES [H]O[H]

The same reaction in each source database:
- VMH GLYTYRabc: Water [cytosol] + ATP [cytosol] + Glycyl-L-tyrosine [extracellular] => h [cytosol] + ADP [cytosol] + hydrogenphosphate [cytosol] + Glycyl-L-tyrosine [cytosol]
- VMH GLYTYRabcpp: Water [cytosol] + ATP [cytosol] + Glycyl-L-tyrosine [periplasm] => h [cytosol] + ADP [cytosol] + hydrogenphosphate [cytosol] + Glycyl-L-tyrosine [cytosol]
